Salmonella typhimurium LT2 lipopolysaccharide biosynthesis (final steps)

Organisms with evidence: not recorded in this copy
Source: MetaCyc
The source copy stores no step order; order and directions below are inferred from shared metabolites.

Steps:
1. Salmonella enterica serotype O:4 (B1) O antigen + lipid A-core oligosaccharide (Salmonella typhimurium) => Salmonella LT2 LPS + di-trans,octa-cis-undecaprenyl diphosphate + H+ (EC 2.3.1.-; RXN1R65-45)
   enzyme: O-antigen ligase, gene not recorded
2. reaction without a stored equation (RXN1R65-51)

Identifier: PWY-8423
Pathway class: Lipopolysaccharide Biosynthesis (Final Steps)
Expected taxonomic range: Salmonella
